Relations of Homo sapiens LINC00298 in Comparative Toxicogenomics Database, through Pathway Commons

LINC00298 is affected by S-(1,2-dichlorovinyl)-L-cysteine [PMID 35811015]; benzo[a]pyrene [PMID 27901495]; lipopolysaccharide [PMID 35811015].